EC 6.3.2.33: tetrahydrosarcinapterin synthase (BRENDA)
Reaction: ATP + tetrahydromethanopterin + L-glutamate = ADP + phosphate + 5,6,7,8-tetrahydrosarcinapterin
Class: Ligases > Forming carbon-nitrogen bonds > Acid—amino-acid ligases (peptide synthases)
Synonyms: H4MPT:alpha-L-glutamate ligase, MJ0620, MptN protein, tetrahydromethanopterin:alpha-L-glutamate ligase
BRENDA pathways: methanogenesis from CO2

Li, H.; Xu, H.; Graham, D.E.; White, R.H. Glutathione synthetase homologs encode alpha-L-glutamate ligases for methanogenic coenzyme F420 and tetrahydrosarcinapterin biosyntheses (2003), Proc. Natl. Acad. Sci. USA, 100, 9785-9790.
Organisms: Methanocaldococcus jannaschii
Protein: mptN (Q58037)
Natural substrates and products: ATP + tetrahydromethanopterin + L-glutamate -> ADP + phosphate + 5,6,7,8-tetrahydrosarcinapterin (biosynthesis of the cofactor 5,6,7,8-tetrahydrosarcinapterin, the enzyme does not discriminate between ATP and GTP); GTP + tetrahydromethanopterin + L-glutamate -> GDP + phosphate + 5,6,7,8-tetrahydrosarcinapterin (biosynthesis of the cofactor 5,6,7,8-tetrahydrosarcinapterin, the enzyme does not discriminate between ATP and GTP)
Substrates and products: ATP + tetrahydromethanopterin + L-glutamate -> ADP + phosphate + 5,6,7,8-tetrahydrosarcinapterin (the enzyme does not discriminate between ATP and GTP); GTP + tetrahydromethanopterin + L-glutamate -> GDP + phosphate + 5,6,7,8-tetrahydrosarcinapterin (the enzyme does not discriminate between ATP and GTP)
Metals and ions: Mg2+ (conserved Mg-ATP-binding domain); does not require K+ for activity
Specific activity: 12 µmol/min/mg (under rate-limiting assay conditions, MptN produces 12.7 nmol of sarcinapterin per min per mg of protein in the presence of ATP and K+); 12.7 µmol/min/mg (under rate-limiting assay conditions, MptN produces 12.7 nmol of sarcinapterin per min per mg of protein in the presence of GTP and K+)
Subunits: homodimer (2 * 35000, SDS-PAGE); homodimer (2 * 33278, calculated from sequence)
Molecular weight: 33278 Da (2 * 33278, calculated from sequence); 35000 Da (2 * 35000, SDS-PAGE); 72000 Da (gel filtration)
pH optimum: 7 (assay at)
Temperature optimum: 60 °C (assay at)
Cloning: expression in Escherichia coli
Names used: H4MPT:alpha-L-glutamate ligase; MJ0620; MptN protein; tetrahydromethanopterin:alpha-L-glutamate ligase